# retinol dehydrogenase 10
KEGG ortholog K11151
Symbol: RDH10
EC: 1.1.1.-

Reactions catalysed:
11-cis-Retinol + NAD+ <=> 11-cis-Retinal + NADH + H+ (R03048)
Retinol + NADP+ <=> Retinal + NADPH + H+ (R08379)
11-cis-Retinol + NADP+ <=> 11-cis-Retinal + NADPH + H+ (R08380)

Pathways:
Retinol metabolism (map00830)
Metabolic pathways (map01100)

Genes in model organisms:
Homo sapiens (human): RDH10
Mus musculus (house mouse): Rdh10
Rattus norvegicus (rat): Rdh10
Danio rerio (zebrafish): rdh10b, rdh20, rdh10a

References:
Wu BX et al. Cloning and characterization of a novel all-trans retinol short-chain dehydrogenase/reductase from the RPE. Invest Ophthalmol Vis Sci 43:3365-72 (2002)
